7,8-dihydroneopterin triphosphate biosynthesis in Citrobacter koseri (strain ATCC BAA-895 / CDC 4225-83 / SGSC4696)

Class: Cofactor biosynthesis

Sub-pathway: 7,8-dihydroneopterin triphosphate from GTP
Step 1 of 1: GTP cyclohydrolase 1, gene folE (CKO_00638), UniProt A8AE79, EC 3.5.4.16
  GTP + H2O = 7,8-dihydroneopterin 3'-triphosphate + formate + H(+) [RHEA:17473]
  Evidence for the pathway: by sequence model
Step 1 of 1: GTP cyclohydrolase FolE2, gene folE2 (CKO_00933), UniProt A8AF20, EC 3.5.4.16
  GTP + H2O = 7,8-dihydroneopterin 3'-triphosphate + formate + H(+) [RHEA:17473]
  Evidence for the pathway: by sequence model
